# PerR regulon

Organism: Desulfovibrio salexigens DSM 2638
Source: RegPrecise 3
Regulator type: Transcription factor
Regulation mode: repressor
Size: 8 genes in 3 operons
Method: comparative genomics reconstruction; positions are relative to the first gene's start codon

Regulated operons:
- Desal_1471. Site: AATAGTAATTGTTATTATT at -78 (score 6). Genes: Desal_1471: conserved hypothetical protein.
- perR-rbr-rbO-rdl-rub-roO. Site: AACGAGAACTATTACTAGT at -38 (score 4.6). Genes: perR (Desal_0090): Peroxide stress regulator PerR, FUR family; rbr (Desal_0089): Rubrerythrin; rbO (Desal_0088): Desulfoferrodoxin; rdl (Desal_0087): Rubredoxin-type Fe(Cys)4 protein; rub (Desal_0086): rubredoxin; roO (Desal_0085): rubredoxin-oxygen oxidoreductase.
- rbr2. Site: AATAGGAATCGTTACTAAT at -91 (score 6). Genes: rbr2 (Desal_2708): Rubrerythrin.

Biological process: Peroxide stress response
Regulator family: FUR
Regulator locus tag: Desal_0090
Regulog: PerR - Desulfovibrionales
